MNXR105568: Amino Acid-Polyamine-Organocation (APC)

Reaction: L-threonine [side 1] + L-tryptophan [side 2] = L-threonine [side 2] + L-tryptophan [side 1]
Mass and charge balanced. Transport between compartments.
Compounds:
- L-threonine (MNXM142; chebi:57926), C4H9NO3, charge 0, SMILES C[C@@H](O)[C@H]([NH3+])C(=O)[O-]
- L-tryptophan (MNXM741553; chebi:57912), C11H12N2O2, charge 0, SMILES [NH3+][C@@H](CC1=CNC2=C1C=CC=C2)C(=O)[O-]
EC numbers: 2.A.3.8.1

The same reaction in each source database:
- BiGG r1615 (Amino Acid-Polyamine-Organocation (APC)): L-Tryptophan [cytosol] + L-Threonine [extracellular] = L-Threonine [cytosol] + L-Tryptophan [extracellular]
- VMH r1615: L-threonine [cytosol] + L-tryptophan [extracellular] => L-threonine [extracellular] + L-tryptophan [cytosol]
